Organism: Gallus gallus

Steps, following the curated links (steps without a link are placed after those that make their inputs):

1. arginine + H2O => ornithine + urea
Arginase (ARG1) catalyzes the hydrolysis of arginine to form ornithine and urea. In chickens, the enzyme is localized in the mitochondrial matrix, is expressed at high levels in kidney, and only at low levels in liver (Kadowaki and Nesheim 1979; Tamir and Ratner 1963). Its physiological function may be to generate ornithine as a first step in the synthesis of polyamines (Grillo et al. 1983); the fate of the urea that is also generated is unknown. The ARG1 gene has not been directly studied but rather has been identified computationally in the ENSEMBL chicken gene set as a single open reading frame capable of encoding a protein similar to human ARG1.
Equation: L-Arg + H2O -> L-Orn + Urea
Compartment: mitochondrial matrix
Catalyst: ARG2 (Unknown), arginase activity (EC 3.5.3.1)
Where:
  L-Arg = L-argininium(1+)
  L-Orn = L-ornithinium(1+)
References, PMID: 318375, 6617953, 14064979

2. ornithine (cytosolic) + citrulline (mitochondrial) => ornithine (mitochondrial) + citrulline (cytosolic)
SLC25A15 and SLC25A2, mitochondrial ornithine transporters, mediate the exchange of cytosolic ornithine for mitochondrial citrulline across the inner mitochondrial membrane. Both human proteins have been experimentally characterized (Fiermonte et al. 2003). DNA sequences capable of encoding chicken orthologs of both have been computationally identified in the ENSEMBL chicken gene set, although it is not clear which chicken gene corresponds to which human one. The chicken reaction is inferred from the human one although, given the evidence that citrulline is not synthesized from ornithine to an appreciable extent in chickens (Tamir and Ratner 1963), the physiological significance of the reaction is unclear.
Equation: L-Orn [cytosol] + L-Cit [mitochondrial matrix] -> L-Citrulline [cytosol] + L-Orn [mitochondrial matrix]
Catalyst: SLC25A15, SLC25A2 [mitochondrial inner membrane], L-ornithine transmembrane transporter activity
Where:
  L-Cit = L-citrulline zwitterion
  L-Citrulline = L-citrulline zwitterion
  SLC25A15, SLC25A2 = any of SLC25A15 (RCJMB04_23c2), SLC25A2 (Unknown)
References, PMID: 14061730, 12807890

3. carbamoyl phosphate + ornithine => citrulline + orthophosphate
Mitochondrial ornithine transcarbamylase (OTC) trimer catalyzes the reaction of carbamoyl phosphate and ornithine to form citrulline and orthophosphate. While the enzyme has been purified and characterized (Tamir and Ratner 1963a,b; Tsuji 1983), and the gene encoding it has been cloned (Shimogiri et al. 1998), the physiological role of this reaction is unclear. Indirect studies in vivo indicate that chickens cannot synthesize citrulline from ornithine and the chicken enzyme is undetectable in liver, of low abundance in other tissues such as kidney, and of low specific activity compared to homologous proteins purified in parallel from mammalian sources.
Equation: L-Orn + CAP -> L-Cit + Pi
Compartment: mitochondrial matrix
Catalyst: OTC trimer, ornithine carbamoyltransferase activity (EC 2.1.3.3)
Where:
  CAP = carbamoyl phosphate(2-)
  OTC trimer = complex of 3 OTC(33-354)
References, PMID: 9792920, 14061730, 6418730, 14064979
Leads to: step 4

4. ATP + aspartate + citrulline <=> argininosuccinate + AMP + pyrophosphate
Cytosolic argininosuccinate synthetase (ASS1) catalyzes the reaction of ATP, aspartate, and citrulline to form argininosuccinate, AMP, and pyrophosphate. The enzyme has been partially purified from kidney tissue (it was undetectable in liver) and biochemically characterized. The ASS1 gene has not been directly studied but rather has been identified computationally in the ENSEMBL chicken gene set as an open reading frame capable of encoding a protein similar to human ASS1.
Equation: ATP + L-Citrulline + L-Asp -> ARSUA + PPi
Compartment: cytosol
Catalyst: ASS1 (Unknown), argininosuccinate synthase activity (EC 6.3.4.5)
Where:
  L-Asp = L-aspartate(1-)
  ARSUA = (N(omega)-L-arginino)succinate(1-)
References, PMID: 14061730, 14064979
Leads to: step 5

5. argininosuccinate <=> fumarate + arginine
Cytosolic argininosuccinate lyase (ASL) catalyzes the reversible reaction of argininosuccinate to form fumarate and arginine. The enzyme has been partially purified from kidney tissue (it was undetectable in liver) and biochemically characterized. The ASL gene has not been directly studied but rather has been identified computationally in the ENSEMBL chicken gene set as two open reading frames each capable of encoding a protein similar to human ASL.
Equation: ARSUA -> FUMA
Compartment: cytosol
Catalyst: ASL-like, argininosuccinate lyase activity (EC 4.3.2.1)
Where:
  FUMA = fumarate(2-)
  ASL-like = any of ASL1-like, ASL2
References, PMID: 14061730, 14064979

Participating genes (5): ASL1, ASL2, OTC, RCJMB04_23c2, Unknown

Name of the pathway: Arginine metabolism
Reactome R-GGA-187630; GO: L-arginine biosynthetic process (GO:0006526)

Part of: Amino acid metabolism

Arginine is an essential amino acid in chickens. Citrulline, but not ornithine, can substitute for at least part of this nutritional requirement, and enzymes capable of converting cirulline to agininosuccinate, and the latter molecule to arginine and fumarate have been found in chicken kidney tissue, albeit not in liver. A mitochondrial enzyme that catalyzes the hydrolysis of arginine to ornithine and urea has also been found and biochemically characterized (Tamir and Ratner 1963a, b). It may play a role in polyamine biosynthesis (Grillo et al. 1983).
Biochemical studies and searches of the chicken genomic DNA sequence for open reading frames encoding proteins with homology to known human ones suggest that two additional reactions may occur in chickens that are related to arginine metabolism and the urea cycle in human. Their roles in normal chicken physiology are unknown. A chicken protein with ornithine transcarbamylase activity has been identified (Tsuji 1983), although conversion of ornithine to citrulline is undetectable in vivo (Tamir and Ratner 1963a). Transporters capable of exchanging ornithine and citrulline across the inner mitochondrial membrane have been inferred to exist from genome analysis.
References, PMID: 14061730, 6418730, 6617953, 14064979